Cationic trypsin (gene PRSS1, UniProt P00760, BMDBP01323)

Organism: Bos taurus
Type: enzyme
EC: 3.4.21.4
General function: Involved in calcium ion binding

Associated metabolites:
Dimethyl sulfoxide